# fcp1

Organism: Schizosaccharomyces pombe
Source: Gene Ontology annotations (PomBase)

Targets (1):
- rpb1 (SPBC28F2.12), DNA-directed RNA polymerase II subunit Rpb1: target of RNA polymerase II CTD heptapeptide repeat phosphatase activity, direct assay, PMID 11839823; target of RNA polymerase II CTD heptapeptide repeat phosphatase activity, direct assay, PMID 19026779

Regulator gene: SPAC19B12.05c, RNA polymerase II CTD phosphatase Fcp1
